SUSD2 (sushi domain containing 2)
Signalling relations curated in SPIKE. Organism: Homo sapiens.

- Interacts with: LGALS1 (Y2H) [PMID 17145710, 17353931]; UGGT1 (Y2H) [PMID 17145710, 17353931]